Regulon: MprA regulon
Species: Citrobacter koseri ATCC BAA-895
Database: RegPrecise 3
Biological process: Multidrug resistance
Effector: 2,4-Dinitrophenol; Carbonyl cyanide m-chlorophenylhydrazone
Regulator family: MarR
Regulator locus tag: CKO_04033
Regulog: MprA - Enterobacteriales
Regulator type: Transcription factor
Regulation mode: repressor
Size: 5 genes in 2 operons
Method: comparative genomics reconstruction; positions are relative to the first gene's start codon

Regulated operons:
- acrA-acrB. Site: ATTTGTGGATGTATGTACCATA at -106 (score 6.1). Genes: acrA (CKO_02688): acriflavin resistance protein A; acrB (CKO_02689): acriflavin resistance protein B.
- mprA-emrA-emrB. Site: ATTTGTCACTGTCGTTACTATA at -51 (score 6.9). Genes: mprA (CKO_04033): Transcriptional repressor mprA (EmrR protein); emrA (CKO_04034): multidrug resistance protein A; emrB (CKO_04035): multidrug resistance protein B.
